SETD2: innate immunity interactions
Curated in InnateDB. Organism: Homo sapiens.

SETD2 physically associates with SMAD3 (physical association). coimmunoprecipitation, epithelial cell, embryonic kidney cell line, PMID 21988832